Organism: Homo sapiens
Source: miRTarBase
Content: experimentally tested microRNA to target interactions; genes are those of the organism named

Repressed targets with strong evidence (19):
- AGO1 (argonaute RISC component 1): Immunohistochemistry, Immunoprecipitaion, Luciferase reporter assay, Northern blot, qRT-PCR, Western blot (site GAAGGCAGAACGCTGTTACCTCA); PMID 23426184
- AKT2 (AKT serine/threonine kinase 2): Luciferase reporter assay, qRT-PCR, Western blot (site UGGGCACAGGCCUGGCUACCUCA); PMID 25288334
- BCL2L1 (BCL2 like 1): Luciferase reporter assay, qRT-PCR, Western blot (site AGCCCCAGGGUCUUCCCUACCUCA); PMID 20347499
- BMI1 (BMI1 proto-oncogene, polycomb ring finger): Western blot;qRT-PCR; PMID 20309945
- CASP3 (caspase 3): Immunoblot, Luciferase reporter assay, qRT-PCR; PMID 24252910
- CDKN2A (cyclin dependent kinase inhibitor 2A): qRT-PCR, Luciferase reporter assay, Western blot, Western blot;qRT-PCR;Proteomics;Other; PMID 20309945
- COL1A2 (collagen type I alpha 2 chain): qRT-PCR, Luciferase reporter assay, Western blot; PMID 20338660
- FN1 (fibronectin 1): Luciferase reporter assay, Microarray, Western blot (site GGGCUGCACAUUGCCUGUUCUGCUUCG); PMID 21868760
- GAB2 (GRB2 associated binding protein 2): Luciferase reporter assay, Microarray, Western blot (site AUACGACAGAGCUUUUAACUGGUGCCUUCCC); PMID 21868760
- HMGA2 (high mobility group AT-hook 2): Western blot, Reporter assay; Luciferase reporter assay, Western blot, qRT-PCR (site CCAACGUUCGAUUUCUACCUCA, GACCUGAAUACCACUUACCUCA); Luciferase reporter assay; PMID 18413726, 17600087, 18308936, 23318420
- HOXB1 (homeobox B1): Luciferase reporter assay, Western blotting, qRT-PCR; PMID 32102121
- IGF2BP1 (insulin like growth factor 2 mRNA binding protein 1): Western blot, Reporter assay;Other (site UACCUC, CUACCUCA); PMID 18413726
- IL13 (interleukin 13): Luciferase reporter assay, Reporter assay;Other (site cuguguacagaauucugcuaccuca); PMID 21616524
- KRAS (KRas proto-oncogene, GTPase): Luciferase reporter assay; Luciferase reporter assay, Other; PMID 18308936, 18922928
- MYC (MYC proto-oncogene, bHLH transcription factor): qRT-PCR, Luciferase reporter assay, Western blot, Western blot;qRT-PCR;Other; PMID 20309945
- SMAD2 (SMAD family member 2): Luciferase reporter assay, qRT-PCR, Western blot; PMID 24291274
- TGFBR1 (transforming growth factor beta receptor 1): Luciferase reporter assay, qRT-PCR, Western blot; PMID 24291274
- THBS1 (thrombospondin 1): Luciferase reporter assay, qRT-PCR, Western blot; Luciferase reporter assay, qRT-PCR, Western blot, PAR-CLIP; PMID 24291274, 24038734
- TNFRSF10B (TNF receptor superfamily member 10b): qRT-PCR, Western blot; PMID 24120475

Tested and not found to be a functional target (1):
- DDR1 (discoidin domain receptor tyrosine kinase 1): Luciferase reporter assay, qRT-PCR, Western blot; PMID 25972194

Weak evidence from CLASH, PMID 23622248 (13):
AKAP11, BRD1, DCAF8, EEF1A1, HMGB1, MAP3K1, RAB21, RANBP2, RPL12, RRM2, SART3, SFT2D1, UBE3C

Weak evidence from HITS-CLIP, PMID 19536157 (2):
- PAFAH2 (platelet activating factor acetylhydrolase 2)
- NAP1L1 (nucleosome assembly protein 1 like 1)

Weak evidence from HITS-CLIP, PMID 23313552 (16):
- ADH5 (alcohol dehydrogenase 5 (class III), chi polypeptide)
- AMD1 (adenosylmethionine decarboxylase 1)
- ATXN2 (ataxin 2)
- CHTOP (chromatin target of PRMT1)
- CTPS1 (CTP synthase 1)
- DNAJC28 (DnaJ heat shock protein family (Hsp40) member C28)
- EDEM3 (ER degradation enhancing alpha-mannosidase like protein 3)
- FPR1 (formyl peptide receptor 1)
- IPO9 (importin 9)
- KIAA1328 (KIAA1328)
- NHLRC2 (NHL repeat containing 2)
- POLR3D (RNA polymerase III subunit D)
- PRSS22 (serine protease 22)
- ZNF417 (zinc finger protein 417)
- ZNF443 (zinc finger protein 443)
- ZNF799 (zinc finger protein 799)

Weak evidence from HITS-CLIP, PMID 23706177 (23):
ARL8B, BRI3BP, CDKAL1, COX6B1, CPA4, DNAH9, DTX3L, EIF4A3, INTS7, ITGA3, MTX3, PHACTR4, PRIM2, RAB19, RFC2, SAR1A, SLC19A3, SLC38A7, STAT2, ZFAND4, ZNF578, ZNF584, ZNF738

Weak evidence from HITS-CLIP, PMID 23824327 (3):
RWDD1, FMO4, ZNF556

Weak evidence from PAR-CLIP, PMID 20371350 (16):
ABHD17C BACH1 C1orf21 CALU E2F6 EMILIN2 GNG5 GOLGA4 PARP16 PEG10 SURF4 TGOLN2 THYN1 TRIM71 VCF1 ZBTB37

Weak evidence from PAR-CLIP, PMID 21572407 (48):
DNAL1, PM20D2, PLEKHA3, PGRMC1, IGF2BP3, HAND1, COLEC12, ZNF264, CBX5, MSI2, SALL3, MXD1, ECHDC1, UBXN2B, LRIG3, TXLNG, TGFBR3, ZNF460, SUOX, ASPNAT, EPHA4, NAA30, CDV3, BEND4, ADIPOR2,
AKAP8, PEX11B, FAM222B, ACTA1, CDKN1A, DUSP1, RAD18, MCF2L2, RBM12B, CCNT2, PRORP, PDZD8, ZNF200, TXLNA, HASPIN, ZNF611, ARIH1, SLC16A9, FBXL20, C19orf47, USP38, MAPK6, PMPCA

Weak evidence from PAR-CLIP, PMID 22012620 (5):
- LEFTY1 (left-right determination factor 1)
- OPRL1 (opioid related nociceptin receptor 1)
- RRAD (RRAD, Ras related glycolysis inhibitor and calcium channel regulator)
- SOD2 (superoxide dismutase 2)
- WASL (WASP like actin nucleation promoting factor)

Weak evidence from PAR-CLIP, PMID 22100165 (6):
- COXFA4P1 (COXFA4 pseudogene 1)
- ANKRD46 (ankyrin repeat domain 46)
- ATP6V1G1 (ATPase H+ transporting V1 subunit G1)
- KIF27 (kinesin family member 27)
- FMNL3 (formin like 3)
- ZNF774 (zinc finger protein 774)

Weak evidence from PAR-CLIP, PMID 22291592 (4):
TBC1D19, SNX17, SLC12A7, PLEKHO1

Weak evidence from PAR-CLIP, PMID 23446348 (28):
AK4 ARID3B C1orf210 CD59 COIL DIABLO DNA2 DVL3 ESPL1 FBXW2 FERRY3 FIGN FZD9 IGDCC4 IKZF3 NCKIPSD NUP155 ONECUT2 PPP2R2A RDX SMC1A STK4 TRMO TSLIG1 YOD1
ZCCHC3 ZNF566 ZNF644

Weak evidence from PAR-CLIP, PMID 23592263 (93):
- ABT1 (activator of basal transcription 1)
- ACOT9 (acyl-CoA thioesterase 9)
- AHCYL2 (adenosylhomocysteinase like 2)
- AHR (aryl hydrocarbon receptor)
- AP1S1 (adaptor related protein complex 1 subunit sigma 1)
- AREL1 (apoptosis resistant E3 ubiquitin protein ligase 1)
- ARID3A (AT-rich interaction domain 3A)
- ATG12 (autophagy related 12)
- ATG9A (autophagy related 9A)
- ATP6V1F (ATPase H+ transporting V1 subunit F)
- ATXN7L3 (ataxin 7 like 3)
- ATXN7L3B (ataxin 7 like 3B)
- BZW1 (basic leucine zipper and W2 domains 1)
- C19orf53 (chromosome 19 open reading frame 53)
- C1RL (complement C1r subcomponent like)
- CCND1 (cyclin D1)
- CEP120 (centrosomal protein 120)
- COL8A1 (collagen type VIII alpha 1 chain)
- CRY2 (cryptochrome circadian regulator 2)
- DISC1 (DISC1 scaffold protein)
- EDN1 (endothelin 1)
- EFHD2 (EF-hand domain family member D2)
- EIF4G2 (eukaryotic translation initiation factor 4 gamma 2)
- FAM43A (family with sequence similarity 43 member A)
- FNDC3A (fibronectin type III domain containing 3A)
- FXN (frataxin)
- GABPB1 (GA binding protein transcription factor subunit beta 1)
- GLO1 (glyoxalase I)
- GRPEL2 (GrpE like 2, mitochondrial)
- H2BC12 (H2B clustered histone 12)
- HERPUD1 (homocysteine inducible ER protein with ubiquitin like domain 1)
- HMGA1 (high mobility group AT-hook 1)
- ICOSLG (inducible T cell costimulator ligand)
- IFNLR1 (interferon lambda receptor 1)
- IGF1R (insulin like growth factor 1 receptor)
- KCTD21 (potassium channel tetramerization domain containing 21)
- KIAA0930 (KIAA0930)
- KLHDC8B (kelch domain containing 8B)
- KREMEN1 (kringle containing transmembrane protein 1)
- LIMD2 (LIM domain containing 2)
- LRRC20 (leucine rich repeat containing 20)
- LYN (LYN proto-oncogene, Src family tyrosine kinase)
- MAP2K7 (mitogen-activated protein kinase kinase 7)
- MDM4 (MDM4 regulator of p53)
- MEIS3P1 (Meis homeobox 3 pseudogene 1)
- MIEF1 (mitochondrial elongation factor 1)
- MLLT10 (MLLT10 histone lysine methyltransferase DOT1L cofactor)
- MRPL12 (mitochondrial ribosomal protein L12)
- MTUS1 (microtubule associated scaffold protein 1)
- NAA20 (N-alpha-acetyltransferase 20, NatB catalytic subunit)
- NKAPD1 (NKAP domain containing 1)
- NOA1 (nitric oxide associated 1)
- NOM1 (nucleolar protein with MIF4G domain 1)
- NR6A1 (nuclear receptor subfamily 6 group A member 1)
- NUCB2 (nucleobindin 2)
- OPA3 (outer mitochondrial membrane lipid metabolism regulator OPA3)
- OTULINL (OTU deubiquitinase with linear linkage specificity like)
- PCGF3 (polycomb group ring finger 3)
- PDP2 (pyruvate dehydrogenase phosphatase catalytic subunit 2)
- PGM2L1 (phosphoglucomutase 2 like 1)
- PLAGL2 (PLAG1 like zinc finger 2)
- PLXND1 (plexin D1)
- PMAIP1 (phorbol-12-myristate-13-acetate-induced protein 1)
- POFUT3 (protein O-fucosyltransferase 3)
- POLR2D (RNA polymerase II subunit D)
- PPP1R15B (protein phosphatase 1 regulatory subunit 15B)
- QDPR (quinoid dihydropteridine reductase)
- RAB40C (RAB40C, member RAS oncogene family)
- RABL2A (RAB, member of RAS oncogene family like 2A)
- RABL2B (RAB, member of RAS oncogene family like 2B)
- RHD (Rh blood group D antigen)
- RIMOC1 (RAB7A interacting MON1-CCZ1 complex subunit 1)
- RNF144B (ring finger protein 144B)
- RRM1 (ribonucleotide reductase catalytic subunit M1)
- SACK1G (scaffolding CK1 anchoring protein G)
- SLC11A2 (solute carrier family 11 member 2)
- SLC20A1 (solute carrier family 20 member 1)
- SOCS1 (suppressor of cytokine signaling 1)
- SYNJ2BP (synaptojanin 2 binding protein)
- THEM6 (thioesterase superfamily member 6)
- TMED5 (transmembrane p24 trafficking protein 5)
- TMTC3 (transmembrane O-mannosyltransferase targeting cadherins 3)
- TNFSF9 (TNF superfamily member 9)
- TSC22D2 (TSC22 domain family member 2)
- TUBB2A (tubulin beta 2A class IIa)
- VCL (vinculin)
- YAE1 (YAE1 maturation factor of ABCE1)
- YWHAZ (tyrosine 3-monooxygenase/tryptophan 5-monooxygenase activation protein zeta)
- ZBTB5 (zinc finger and BTB domain containing 5)
- ZC3HAV1L (ZC3HAV1 like)
- ZNF28 (zinc finger protein 28)
- ZNF587 (zinc finger protein 587)
- ZNF8 (zinc finger protein 8)

Weak evidence from PAR-CLIP, PMID 24398324 (27):
- CLDN12 (claudin 12)
- SEMA4C (semaphorin 4C)
- RAB11FIP4 (RAB11 family interacting protein 4)
- MFSD8 (major facilitator superfamily domain containing 8)
- SLC5A6 (solute carrier family 5 member 6)
- SUMO1 (small ubiquitin like modifier 1)
- ACER2 (alkaline ceramidase 2)
- NHLRC3 (NHL repeat containing 3)
- NCOA3 (nuclear receptor coactivator 3)
- PLCG2 (phospholipase C gamma 2)
- KMT2D (lysine methyltransferase 2D)
- STRN (striatin)
- NSD1 (nuclear receptor binding SET domain protein 1)
- PDE12 (phosphodiesterase 12)
- SDR42E1 (short chain dehydrogenase/reductase family 42E, member 1)
- CELF1 (CUGBP Elav-like family member 1)
- SMARCAD1 (SNF2 related chromatin remodeling ATPase with DExD box 1)
- SMCR8 (SMCR8-C9orf72 complex subunit)
- MBD2 (methyl-CpG binding domain protein 2)
- GGA3 (golgi associated, gamma adaptin ear containing, ARF binding protein 3)
- RBFOX2 (RNA binding fox-1 homolog 2)
- RNF44 (ring finger protein 44)
- SLC10A7 (solute carrier family 10 member 7)
- H2BC5 (H2B clustered histone 5)
- RNFT1 (ring finger protein, transmembrane 1)
- CEP135 (centrosomal protein 135)
- KPNA5 (karyopherin subunit alpha 5)

Weak evidence from PAR-CLIP, PMID 26701625 (27):
- MYO18A (myosin XVIIIA)
- MARCKSL1 (MARCKS like 1)
- KIAA1143 (KIAA1143)
- FNDC9 (fibronectin type III domain containing 9)
- RHBDF2 (rhomboid 5 homolog 2)
- MIDN (midnolin)
- PBX2 (PBX homeobox 2)
- POTEM (POTE ankyrin domain family member M)
- ZNF609 (zinc finger protein 609)
- CASTOR2 (cytosolic arginine sensor for mTORC1 subunit 2)
- SYT1 (synaptotagmin 1)
- PDLIM5 (PDZ and LIM domain 5)
- DYRK3 (dual specificity tyrosine phosphorylation regulated kinase 3)
- CRX (cone-rod homeobox)
- POLL (DNA polymerase lambda)
- PLD3 (phospholipase D family member 3)
- ERO1A (endoplasmic reticulum oxidoreductase 1 alpha)
- SOCS7 (suppressor of cytokine signaling 7)
- POTEG (POTE ankyrin domain family member G)
- TUBB4A (tubulin beta 4A class IVa)
- TOMM40L (translocase of outer mitochondrial membrane 40 like)
- CXCL8 (C-X-C motif chemokine ligand 8)
- GATM (glycine amidinotransferase)
- MEF2D (myocyte enhancer factor 2D)
- GPAT4 (glycerol-3-phosphate acyltransferase 4)
- MARS2 (methionyl-tRNA synthetase 2, mitochondrial)
- TRAPPC10 (trafficking protein particle complex subunit 10)

Weak evidence from PAR-CLIP, PMID 27292025 (10):
- PRR5-ARHGAP8 (PRR5-ARHGAP8 readthrough)
- IL6R (interleukin 6 receptor)
- AQP6 (aquaporin 6)
- TMED4 (transmembrane p24 trafficking protein 4)
- MAGEA6 (MAGE family member A6)
- MAGEA12 (MAGE family member A12)
- MAGEA3 (MAGE family member A3)
- USP47 (ubiquitin specific peptidase 47)
- PDGFB (platelet derived growth factor subunit B)
- STX3 (syntaxin 3)

Weak evidence from qRT-PCR;Other, PMID 21618519 (1):
TBC1D9

microRNA: hsa-let-7g-5p
